Biosynthetic pathway for spinosyn A
Natural [4 + 2]-Cyclases. Byung-sun Jeon, et al. Chem Rev. 2017 Apr 26;117(8):5367-5388. PMC6063532, F5
